Membrane Transport (pathway) (part 1 of 2)

ModelSEED model template for Gram-positive bacteria, version 7. Each reaction is followed by the functional roles that bring it into a model.

H2O + Choline sulfate => Sulfate + H+ + Choline (rxn00756; conditional)
  requires: Choline-sulfatase (EC 3.1.6.6)
Phosphoenolpyruvate [cytosol] + TRHL [extracellular] => Pyruvate [cytosol] + Trehalose 6-phosphate [cytosol] (rxn02005; conditional)
  requires: PTS system, trehalose-specific IIB component (EC 2.7.1.69) AND PTS system, trehalose-specific IIC component (EC 2.7.1.69) AND Phosphoenolpyruvate-protein phosphotransferase of PTS system (EC 2.7.3.9) AND Phosphocarrier protein of PTS system AND PTS system, trehalose-specific IIC component AND PTS system, trehalose-specific IIBC component (EC 2.7.1.69) AND PTS system, trehalose-specific IIA component (EC 2.7.1.201) AND PTS system, trehalose-specific IIB component (EC 2.7.1.201) AND PTS system, trehalose-specific IIA component (EC 2.7.1.69)
Phosphoenolpyruvate [cytosol] + GLUM [extracellular] <=> Pyruvate [cytosol] + D-Glucosamine phosphate [cytosol] (rxn05569; conditional)
  requires: Phosphoenolpyruvate-protein phosphotransferase of PTS system (EC 2.7.3.9) AND Phosphocarrier protein of PTS system
Phosphoenolpyruvate [cytosol] + Sucrose [extracellular] <=> Pyruvate [cytosol] + 6-Phosphosucrose [cytosol] (rxn05655; conditional)
  requires: PTS system, sucrose-specific IIB component (EC 2.7.1.69) AND Phosphoenolpyruvate-protein phosphotransferase of PTS system (EC 2.7.3.9) AND Phosphocarrier protein of PTS system AND PTS system, sucrose-specific IIC component (EC 2.7.1.69) AND PTS system, sucrose-specific IIA component (EC 2.7.1.211) AND PTS system, sucrose-specific IIC component AND PTS system, sucrose-specific IIA component (EC 2.7.1.69) AND glucose/sucrose specific PTS system IIB component AND PTS system, sucrose-specific IIB component (EC 2.7.1.211)
D-Glucose [extracellular] + Phosphoenolpyruvate [cytosol] => Pyruvate [cytosol] + D-glucose-6-phosphate [cytosol] (rxn05226; conditional)
  requires: PTS system, glucose-specific IIB component (EC 2.7.1.69) AND PTS system, glucose-specific IIA component (EC 2.7.1.69) AND PTS system, glucose-specific IIC component (EC 2.7.1.69) AND PTS system, glucose-specific IIABC component (ptsG) AND Phosphocarrier protein of PTS system AND PTS system glucose-specific IIABC component AND PTS system, glucose-specific IIBC component (EC 2.7.1.69) AND PTS system glucose-specific enzyme IIB component AND PTS system, maltose and glucose-specific IIA component (EC 2.7.1.69) AND glucose PTS, EIIA( EC:2.7.1.69 ) AND PTS system, glucose-specific IIA component AND Phosphoenolpyruvate-protein phosphotransferase of PTS system (EC 2.7.3.9) AND PTS system, glucose-specific IIABC component (EC 2.7.1.69) AND PTS system, glucose-specific IIB component (EC 2.7.1.199) AND PTS system, maltose and glucose-specific IIC component AND PTS system, maltose and glucose-specific IIB component (EC 2.7.1.69) AND PTS system, maltose and glucose-specific IIC component (EC 2.7.1.69) AND PTS system, glucose-specific IIC component AND PTS system, glucose-specific IIA component (EC 2.7.1.199) AND Phosphotransferase system, phosphocarrier protein HPr AND PTS system, maltose and glucose-specific IIA component AND PTS system, IIA component AND PTS system, maltose and glucose-specific IIB component (EC 2.7.1.208) AND glucose/sucrose specific PTS system IIB component
Phosphoenolpyruvate [cytosol] + D-Fructose [extracellular] => Pyruvate [cytosol] + D-fructose-1-phosphate [cytosol] (rxn05560; conditional)
  requires: PTS system, fructose-specific IIA component (EC 2.7.1.69) AND PTS system, fructose-specific IIC component (EC 2.7.1.69) AND Phosphoenolpyruvate-protein phosphotransferase of PTS system (EC 2.7.3.9) AND PTS system, fructose-specific IIB component (EC 2.7.1.69) AND Phosphocarrier protein of PTS system AND Fructose-specific phosphocarrier protein HPr (EC 2.7.1.69) AND Fructose-specific phosphocarrier protein HPr AND PTS system, fructose-specific IID component (EC 2.7.1.69) AND PTS system fructose-like IIB component 2 precursor (EC 2.7.1.69) AND PTS system, fructose-specific IIC component AND PTS system fructose-like IIC component precursor (EC 2.7.1.69) AND PTS system fructose-like IIB component 1 precursor (EC 2.7.1.69) AND PTS system, fructose-specific IIA component (EC 2.7.1.202) AND PTS system, fructose-specific IIBC component (EIIBC-Fru) (Fructose- permease IIBC component) (Phosphotransferase enzyme II, BC component) (EC 2.7.1.69) AND PTS system, fructose-specific IID component AND PTS system, fructose-specific IIABC component (EC 2.7.1.69) AND PTS system, mannitol/fructose-specific IIA component (EC 2.7.1.69) AND PTS system, fructose-specific IIB component (EC 2.7.1.202) AND PTS system, fructose-specific IIA component AND PTS system, mannitol/fructose-specific enzyme II, B component AND PTS system, fructose-specific IIBC component (EC 2.7.1.69)
Phosphoenolpyruvate [cytosol] + Maltose [extracellular] <=> Pyruvate [cytosol] + maltose-6-phosphate [cytosol] (rxn05607; conditional)
  requires: Phosphocarrier protein of PTS system AND PTS system, maltose and glucose-specific IIB component (EC 2.7.1.69) AND PTS system, maltose and glucose-specific IIC component (EC 2.7.1.69) AND Phosphoenolpyruvate-protein phosphotransferase of PTS system (EC 2.7.3.9) AND PTS system, maltose and glucose-specific IIA component (EC 2.7.1.69) AND PTS system, maltose-specific IIB component (EC 2.7.1.208) AND PTS system, maltose-specific IIB component (EC 2.7.1.69) AND PTS system, maltose-specific IIA component (EC 2.7.1.208) AND PTS system, maltose and glucose-specific IIA component AND PTS system, maltose-specific IIC component AND Maltoporin (maltose/maltodextrin high-affinity receptor, phage lambda receptor protein) AND PTS system, maltose and glucose-specific IIB component (EC 2.7.1.208) AND PTS system, maltose and glucose-specific IIC component
Phosphoenolpyruvate [cytosol] + D-Mannose [extracellular] => Pyruvate [cytosol] + D-mannose-6-phosphate [cytosol] (rxn05610; conditional)
  requires: PTS system, mannose-specific IIA component (EC 2.7.1.69) AND PTS system, mannose-specific IIC component (EC 2.7.1.69) AND Phosphocarrier protein of PTS system AND PTS system, mannose-specific IIB component (EC 2.7.1.69) AND Phosphoenolpyruvate-protein phosphotransferase of PTS system (EC 2.7.3.9) AND PTS system, fructose- and mannose-inducible IIA component (EC 2.7.1.69) AND PTS system, mannose-specific IIC component AND PTS system, fructose- and mannose-inducible IID component (EC 2.7.1.69) AND PTS system, mannose-specific IIA component AND PTS system, mannose-specific IID component (EC 2.7.1.69) AND PTS system, fructose- and mannose-inducible IIB component (EC 2.7.1.69) AND PTS system, fructose- and mannose-inducible IIC component (EC 2.7.1.69) AND PTS system, fructose- and mannose-inducible IID component AND PTS system, fructose- and mannose-inducible IIC component AND PTS system, mannose-specific IIAB component (EC 2.7.1.69) AND PTS system, mannose-specific IID component AND PTS system, fructose- and mannose-inducible IIB component AND PTS system, mannose-specific IIA component (EC 2.7.1.191) AND PTS system, mannose-specific IIB component (EC 2.7.1.191) AND PTS system, fructose- and mannose-inducible IIA component
H2O + NAD + Formylmethanofuran => NADH + CO2 + Methanofuran (rxn11938; conditional)
  requires: (Formylmethanofuran dehydrogenase subunit B (EC 1.2.99.5) AND Formylmethanofuran dehydrogenase subunit D (EC 1.2.99.5) AND Formylmethanofuran dehydrogenase subunit C (EC 1.2.99.5) AND Formylmethanofuran dehydrogenase subunit A (EC 1.2.99.5)) OR Formylmethanofuran dehydrogenase (molybdenum) subunit D (EC 1.2.99.5) OR Formylmethanofuran dehydrogenase (tungsten) subunit D (EC 1.2.99.5) OR Formylmethanofuran dehydrogenase (molybdenum) subunit C (EC 1.2.99.5) OR Formylmethanofuran dehydrogenase (molybdenum) subunit B (EC 1.2.99.5) OR Formylmethanofuran dehydrogenase (tungsten) subunit C (EC 1.2.99.5)
H2O [cytosol] + ATP [cytosol] + L-Glutamate [extracellular] => ADP [cytosol] + Phosphate [cytosol] + L-Glutamate [cytosol] + H+ [cytosol] (rxn05146; conditional)
  requires: (Glutamate/glutamine/aspartate/asparagine ABC transporter, permease protein 1 BztB AND Glutamate/glutamine/aspartate/asparagine ABC transporter, permease protein 2 BztC AND Glutamate/glutamine/aspartate/asparagine ABC transporter, ATP-binding protein AND Glutamate/glutamine/aspartate/asparagine ABC transporter, ATP-binding protein BztD AND Glutamate/glutamine/aspartate/asparagine ABC transporter, periplasmic substrate-binding protein AND Glutamate/glutamine/aspartate/asparagine ABC transporter, substrate-binding protein BztA) OR (Glutamate ABC transporter, periplasmic glutamine-binding protein AND Glutamate ABC transporter, ATP-binding protein GluA AND Glutamate-binding protein of ABC transporter system AND Glutamate ABC transporter, permease protein 1 GluC AND Glutamate ABC transporter, permease protein 2 GluD AND Glutamate ABC transporter, substrate-binding protein GluB) OR (Glutamate/aspartate ABC transporter, substrate-binding protein GltI (TC 3.A.1.3.4) AND Glutamate Aspartate transport system permease protein gltK (TC 3.A.1.3.4) AND Glutamate Aspartate periplasmic binding protein precursor gltI (TC 3.A.1.3.4) AND Glutamate/aspartate ABC transporter, ATP-binding protein GltL (TC 3.A.1.3.4) AND Glutamate Aspartate transport ATP-binding protein gltL (TC 3.A.1.3.4) AND Glutamate/aspartate ABC transporter, permease protein GltJ (TC 3.A.1.3.4) AND Glutamate Aspartate transport system permease protein gltJ (TC 3.A.1.3.4) AND Glutamate/aspartate ABC transporter, permease protein GltK (TC 3.A.1.3.4))
H2O [cytosol] + ATP [cytosol] + Mn2+ [extracellular] => ADP [cytosol] + Phosphate [cytosol] + Mn2+ [cytosol] + H+ [cytosol] (rxn05149; conditional)
  requires: Manganese ABC transporter, inner membrane permease protein SitC AND Manganese ABC transporter, periplasmic-binding protein SitA AND Manganese ABC transporter, inner membrane permease protein SitD AND Manganese ABC transporter, ATP-binding protein SitB AND Mn2+/Zn2+ ABC transporter, ATP-binding protein AND Zinc/manganese ABC transporter substrate binding protein AND Iron (II) and Manganese ABC transporter, ATP-binding component AND zinc/manganese ABC transporter permease protein AND Manganese ABC transporter, ATP-binding protein AND Iron (II) and Manganese ABC transporter, inner membrane component
Mn2+ [extracellular] + H+ [extracellular] => Mn2+ [cytosol] + H+ [cytosol] (rxn05618; conditional)
  requires: Manganese transport protein MntH
H2O [cytosol] + ATP [cytosol] + L-Aspartate [extracellular] => ADP [cytosol] + Phosphate [cytosol] + L-Aspartate [cytosol] + H+ [cytosol] (rxn05152; conditional)
  requires: Glutamate Aspartate periplasmic binding protein precursor gltI (TC 3.A.1.3.4) AND Glutamate Aspartate transport system permease protein gltK (TC 3.A.1.3.4) AND Glutamate Aspartate transport system permease protein gltJ (TC 3.A.1.3.4) AND Glutamate Aspartate transport ATP-binding protein gltL (TC 3.A.1.3.4) AND Glutamate/aspartate ABC transporter, substrate-binding protein GltI (TC 3.A.1.3.4) AND Glutamate/glutamine/aspartate/asparagine ABC transporter, permease protein 1 BztB AND Glutamate/glutamine/aspartate/asparagine ABC transporter, permease protein 2 BztC AND Glutamate/glutamine/aspartate/asparagine ABC transporter, ATP-binding protein AND Glutamate/glutamine/aspartate/asparagine ABC transporter, ATP-binding protein BztD AND Glutamate/glutamine/aspartate/asparagine ABC transporter, periplasmic substrate-binding protein AND Glutamate/aspartate ABC transporter, permease protein GltK (TC 3.A.1.3.4) AND Glutamate/aspartate ABC transporter, ATP-binding protein GltL (TC 3.A.1.3.4) AND Glutamate/glutamine/aspartate/asparagine ABC transporter, substrate-binding protein BztA AND Glutamate/aspartate ABC transporter, permease protein GltJ (TC 3.A.1.3.4)
H2O [cytosol] + ATP [cytosol] + L-Glutamine [extracellular] => ADP [cytosol] + Phosphate [cytosol] + L-Glutamine [cytosol] + H+ [cytosol] (rxn05155; conditional)
  requires: (Glutamine ABC transporter, periplasmic glutamine-binding protein (TC 3.A.1.3.2) AND Glutamine transport system permease protein glnP (TC 3.A.1.3.2) AND Glutamine transport ATP-binding protein glnQ (TC 3.A.1.3.2) AND Glutamine ABC transporter, ATP-binding protein AND Glutamine ABC transporter, ATP-binding protein GlnQ AND Glutamine ABC transporter, substrate-binding protein GlnH AND Glutamine ABC transporter substrate-binding protein AND amino acid (glutamine) ABC transporter, periplasmic amino acid binding protein AND Glutamine ABC transporter, substrate binding and permease protein AND glutamine ABC transporter, periplasmic glutamine-binding protein AND glutamine ABC transporter, permease protein (glnP)) OR (Glutamate/glutamine/aspartate/asparagine ABC transporter, permease protein 1 BztB AND Glutamate/glutamine/aspartate/asparagine ABC transporter, permease protein 2 BztC AND Glutamate/glutamine/aspartate/asparagine ABC transporter, ATP-binding protein AND Glutamate/glutamine/aspartate/asparagine ABC transporter, ATP-binding protein BztD AND Glutamate/glutamine/aspartate/asparagine ABC transporter, periplasmic substrate-binding protein AND Glutamate/glutamine/aspartate/asparagine ABC transporter, substrate-binding protein BztA)
H2O [cytosol] + ATP [cytosol] + L-Leucine [extracellular] => ADP [cytosol] + Phosphate [cytosol] + H+ [cytosol] + L-Leucine [cytosol] (rxn05161; conditional)
  requires: High-affinity branched-chain amino acid transport system permease protein LivH (TC 3.A.1.4.1) AND Branched-chain amino acid ABC transporter, ATP-binding protein LivF (TC 3.A.1.4.1) AND Branched-chain amino acid ABC transporter, periplasmic amino acid-binding protein, putative AND Branched-chain amino acid ABC transporter, amino acid-binding protein (TC 3.A.1.4.1) AND Branched-chain amino acid transport system permease protein livM (TC 3.A.1.4.1) AND branched-chain amino acid ABC transporter permease protein AND Branched-chain amino acid ABC transporter, ATP-binding protein AND Branched-chain amino acid ABC transporter, amino acid-binding protein AND Branched-chain amino acid transport ATP-binding protein livF (TC 3.A.1.4.1) AND Leucine-specific ABC transporter, substrate-binding protein LivK (TC 3.A.1.4.1) AND Branched-chain amino acid transport ATP-binding protein livG (TC 3.A.1.4.1) AND ABC transporter, ATP-binding protein 1 (cluster 4, leucine/isoleucine/valine/benzoate) AND ABC transporter, ATP-binding protein 2 (cluster 4, leucine/isoleucine/valine/benzoate) AND Branched-chain amino acid ABC transporter, periplasmic substrate- binding protein AND Branched-chain amino acid ABC transporter, periplasmic amino acid- binding protein AND Branched-chain amino acid ABC transporter, substrate-binding protein LivJ (TC 3.A.1.4.1) AND Branched-chain amino acid ABC transporter, binding protein AND High-affinity leucine-specific transport system, periplasmic binding protein livK (TC 3.A.1.4.1) AND Branched-chain amino acid ABC transporter, permease protein LivH (TC 3.A.1.4.1) AND Branched-chain amino acid ABC transporter, ATP-binding protein LivG (TC 3.A.1.4.1) AND Branched-chain amino acid ABC transporter, permease protein LivM (TC 3.A.1.4.1)
H2O [cytosol] + ATP [cytosol] + L-Proline [extracellular] => ADP [cytosol] + Phosphate [cytosol] + H+ [cytosol] + L-Proline [cytosol] (rxn05165; conditional)
  requires: (Glycine betaine/L-proline ABC transporter, glycine betaine/L-proline- binding/permease protein AND L-proline glycine betaine ABC transport system permease protein ProV (TC 3.A.1.12.1) AND Glycine betaine/L-proline transport substrate-binding protein ProX (TC 3.A.1.12.1) AND L-proline glycine betaine binding ABC transporter protein proX (TC 3.A.1.12.1) AND Glycine betaine/L-proline transport ATP-binding protein ProV (TC 3.A.1.12.1) AND Glycine betaine/L-proline transport system permease protein ProW (TC 3.A.1.12.1) AND L-proline glycine betaine ABC transport system permease protein ProW (TC 3.A.1.12.1) AND Glycine betaine/proline ABC transporter, periplasmic glycine betaine/proline-binding protein AND Glycine betaine/L-proline ABC transporter, periplasmic substrate- binding protein) OR (Histidine, proline, and proline betaine ABC transporter, substrate-binding protein HutV AND Histidine, proline, and proline betaine ABC transporter, permease protein HutW AND Histidine, proline, and proline betaine ABC transporter, substrate-binding protein HutX)
H2O [cytosol] + ATP [cytosol] + L-Valine [extracellular] => ADP [cytosol] + Phosphate [cytosol] + H+ [cytosol] + L-Valine [cytosol] (rxn05168; conditional)
  requires: High-affinity branched-chain amino acid transport system permease protein LivH (TC 3.A.1.4.1) AND Branched-chain amino acid ABC transporter, ATP-binding protein LivF (TC 3.A.1.4.1) AND Branched-chain amino acid ABC transporter, periplasmic amino acid-binding protein, putative AND Branched-chain amino acid ABC transporter, amino acid-binding protein (TC 3.A.1.4.1) AND Branched-chain amino acid transport system permease protein livM (TC 3.A.1.4.1) AND branched-chain amino acid ABC transporter permease protein AND Branched-chain amino acid ABC transporter, ATP-binding protein AND Branched-chain amino acid ABC transporter, amino acid-binding protein AND Branched-chain amino acid transport ATP-binding protein livF (TC 3.A.1.4.1) AND Branched-chain amino acid transport ATP-binding protein livG (TC 3.A.1.4.1) AND Branched-chain amino acid ABC transporter, periplasmic substrate- binding protein AND Branched-chain amino acid ABC transporter, periplasmic amino acid- binding protein AND Branched-chain amino acid ABC transporter, substrate-binding protein LivJ (TC 3.A.1.4.1) AND Branched-chain amino acid ABC transporter, binding protein AND Branched-chain amino acid ABC transporter, permease protein LivH (TC 3.A.1.4.1) AND Branched-chain amino acid ABC transporter, ATP-binding protein LivG (TC 3.A.1.4.1) AND Branched-chain amino acid ABC transporter, permease protein LivM (TC 3.A.1.4.1)
H2O [cytosol] + ATP [cytosol] + Thiamin [extracellular] => ADP [cytosol] + Phosphate [cytosol] + H+ [cytosol] + Thiamin [cytosol] (rxn05177; conditional)
  requires: (Thiamin ABC transporter, substrate-binding component AND Thiamin ABC transporter, ATPase component AND Thiamin ABC transporter, transmembrane component AND Thiamin ABC transporter ThiY, substrate-binding component AND Thiamin ABC transporter ThiZ, ATPase component AND Thiamin ABC transporter, ATPase component / Thiamine transport ATP-binding protein thiQ AND Thiamin ABC transporter ThiX, transmembrane component) OR Transmembrane component YkoC of energizing module of thiamin-regulated ECF transporter for HydroxyMethylPyrimidine OR Duplicated ATPase component YkoD of energizing module of thiamin-regulated ECF transporter for HydroxyMethylPyrimidine